Relations of Homo sapiens RSC1A1 in PhosphoSitePlus, through Pathway Commons

RSC1A1 has its phosphorylation controlled by PRKCA [PMID 19765263].